MNXR200243: reaction in the MetaNetX namespace

Reaction: S-adenosyl-L-homocysteine (MNXM1102167) + 2-O,3-dimethylflaviolin (MNXM145837) + 2 H(+) (MNXM1) = S-adenosyl-L-methionine (MNXM1363767) + 2-O-methylflaviolin (MNXM1559993)
Mass and charge balanced.
EC numbers: 2.1.1

The same reaction in each source database:
- MetaCyc RXN-23737: S-adenosyl-L-methionine + 2-O-methylflaviolin => 2-O,3-dimethylflaviolin + S-adenosyl-L-homocysteine + H+
